Pathway figure: Graph representing the interaction network of AGER (the gene encoding RAGE) with genes encoding RAGE ligands
Paper: Role of Receptor for Advanced Glycation End-Products in Endometrial Cancer: A Review. Kamila Zglejc-Waszak, et al. Cancers (Basel). 2024 Sep;16(18). PMC11430655, F2
Automatic matches of the figure's words to Homo sapiens gene names (unchecked): CAPZA1, NFKB1, CAPZA2, RELA, IRAK4, S100A4, EGFR, HMGB1, MAPKAPK5, SFTPB, AGER, CYP4B1, S100B, ITGB2, S100A1, SLC6A4, S100A12, ITGAM, S100A8, DIAPH1

Caption: Graph representing the interaction network of AGER (the gene encoding RAGE) with genes encoding RAGE ligands. HMGB1, S100B, and Diaph1 are the most well-known RAGE ligands. The interaction of AGER/RAGE with HMGB1, S100B, and Diaph1 may be crucial for EC progression. The interaction network includes the cancer-related factors NFKB1, NFKB2, and EGFR. The colors of the line suggest the type of interaction, that is, red—physical interactions; purple—co-expression; orange—predicted; blue—co-localization; light blue—pathway; green—genetic interactions; olive—shared protein domains. Limited to Homo sapiens. Abbreviations: HMGB1—high-mobility group box 1; S100B—S100 calcium-binding protein B; Diaph1—diaphanous-related formin 1; MAPKAPK5—MAPK-activated protein kinase 5; CAPZA1—capping actin protein of muscle z-line subunit alpha 1; CAPZA2—capping actin protein of muscle z-line subunit alpha 2; IRAK4—interleukin 1 receptor-associated kinase 4; NFKB2—nuclear factor kappa B subunit 2; NFKB1—nuclear factor kappa B subunit 1; RELA—RELA proto-oncogene, NFKB subunit; EGFR—epidermal growth factor receptor; S100A4—S100 calcium-binding protein A4; ITGB2—integrin subunit beta 2; SFTPB—surfactant protein B; CYP4B1—cytochrome P450 family 4 subfamily B member 1; S100A1—S100 calcium-binding protein A1; SLC6A4—solute carrier family 6 member 4; ITGAM—integrin alpha M; S100A8—S100 calcium-binding protein A8; S100A12—S100 calcium-binding protein A12. See File S2. N/A—not applicable. The interaction network using GeneMANIA was also created in the publication Zglejc-Waszak et al. [8]. These are not the same interaction networks as in the previous publication [8]. The similarity may result from the databases used by the GeneMANIA server
